Oviol
Homo sapiens, Comparative Toxicogenomics Database, MeSH C034653

Oviol results in decreased expression of protein:
- PGR, PVF1 (PMID 11041225)
